Hypothetical MEND pathway
Massive endocytosis triggered by surface membrane palmitoylation under mitochondrial control in BHK fibroblasts. Donald W Hilgemann, et al. eLife. 2013;2:e01293. PMC3839538, F8

Mitochondria accumulate CoA via voltage-dependent transporters that are probably proton-coupled (). CoA can be released in response to PTP openings, either directly or more slowly via reverse CoA transport during mitochondrial depolarization. During a MEND response the activation of PKCs will restabilize mitochondria and promote MEND progression at the cell surface. PTP openings are inhibited when PKCs are activated ‘prior’ to the MEND protocol. Acyl CoA transients occur upon release of CoA because acyl CoA synthetases are CoA-limited (). We speculate that conventional PKCs and ‘transient’ oxidative stress increase the availability of palmitoylation sites at the surface membrane, whereas the immediate presence of ROS inhibits palmitoylation reactions.DOI: http://dx.doi.org/10.7554/eLife.01293.010
